Phosphatidylethanolamine biosynthesis in Bradyrhizobium sp. (strain ORS 278)

Class: Phospholipid metabolism

Sub-pathway: phosphatidylethanolamine from CDP-diacylglycerol
Step 2 of 2: Phosphatidylserine decarboxylase proenzyme, gene psd (BRADO4692), UniProt A4YWZ6, EC 4.1.1.65
  a 1,2-diacyl-sn-glycero-3-phospho-L-serine + H(+) = a 1,2-diacyl-sn-glycero-3-phosphoethanolamine + CO2 [RHEA:20828]
  Cofactors: pyruvate
  Location: Cell membrane; Peripheral membrane protein
  Function: Catalyzes the formation of phosphatidylethanolamine (PtdEtn) from phosphatidylserine (PtdSer).
  Evidence for the pathway: by sequence model
